MNXR158483: Very-Long-Chain 3-Oxoacyl Coenzyme A Synthase

Reaction: malonyl-CoA + H(+) + Heneicosanoyl Coenzyme A = CO2 + CoA + 3-Oxotricosanoyl Coenzyme A
Mass and charge balanced.
Compounds:
- malonyl-CoA (MNXM1106093; chebi:57384), C24H33N7O19P3S, charge -5, SMILES CC(C)(COP(=O)([O-])OP(=O)([O-])OC[C@H]1O[C@@H](N2C=NC3=C2N=CN=C3N)[C@H](O)[C@@H]1OP(=O)([O-])[O-])[C@@H](O)C(=O)NCCC(=O)NCCSC(=O)CC(=O)[O-]
- H(+) (MNXM1; mnx:PROTON), H, charge 1, SMILES [H+]
- Heneicosanoyl Coenzyme A (MNXM744581; biggM:M02052), C42H72N7O17P3S, charge -4, SMILES CCCCCCCCCCCCCCCCCCCCC(=O)SCCNC(=O)CCNC(=O)C(O)C(C)(C)COP(=O)([O-])OP(=O)([O-])OCC1OC(N2C=NC3=C2N=CN=C3N)C(O)C1OP(=O)([O-])[O-]
- CO2 (MNXM13; chebi:16526), CO2, charge 0, SMILES O=C=O
- CoA (MNXM727276; chebi:57287), C21H32N7O16P3S, charge -4, SMILES CC(C)(COP(=O)([O-])OP(=O)([O-])OC[C@H]1O[C@@H](N2C=NC3=C2N=CN=C3N)[C@H](O)[C@@H]1OP(=O)([O-])[O-])[C@@H](O)C(=O)NCCC(=O)NCCS
- 3-Oxotricosanoyl Coenzyme A (MNXM744555; biggM:M00907), C44H74N7O18P3S, charge -4, SMILES CCCCCCCCCCCCCCCCCCCCC(=O)CC(=O)SCCNC(=O)CCNC(=O)[C@H](O)C(C)(C)COP(=O)([O-])OP(=O)([O-])OC[C@H]1O[C@@H](N2C=NC3=C(N)N=CN=C32)[C@H](O)[C@@H]1OP(=O)([O-])[O-]

The same reaction in each source database:
- BiGG HMR_2267 (Very-Long-Chain 3-Oxoacyl Coenzyme A Synthase): CO2 CO2 + Coenzyme A + 3-Oxotricosanoyl Coenzyme A = H+ + Malonyl CoA C24H33N7O19P3S + Heneicosanoyl Coenzyme A
- VMH HMR_2267: h + Malonyl-CoA + Heneicosanoyl Coenzyme A => Carbon dioxide + Coenzyme A + 3-Oxotricosanoyl Coenzyme A
